Pathway figure: Proposed mechanism of action of RPE on sUV‐induced COX‐2 expression
Paper: Skin anti‐inflammatory activity of rose petal extract (Rosa gallica) through reduction of MAPK signaling pathway. Myung‐hee Lee, et al. Food Sci Nutr. 2018 Nov;6(8):2560-2567. PMC6261181, F6

Caption: Proposed mechanism of action of RPE on sUV‐induced COX‐2 expression. RPE, rose petal extract
